cryptomaldamide biosynthetic gene cluster from Moorea producens JHB (MIBiG BGC0001560)

Organism: Moorea producens JHB (NCBI taxon 1454205)
Biosynthetic class: NRPS, Type I; PKS
Locus: KY315923.1
Annotation: completeness unknown, quality questionable.

Compounds
cryptomaldamide: C18H33N5O5, 399.2482 Da; SMILES CC(C)[C@@H](/C=C(\C)/C(=O)O)N(C)C(=O)[C@H](C(C)C)NC(=O)[C@H](CO)N=C(N)N; structure evidence: MS/MS [doi:10.1021/acs.jnatprod.7b00019]; Mass spectrometry [doi:10.1021/acs.jnatprod.7b00019]; database ids pubchem:132489951, npatlas:NPA022313, npatlas:NPA022313

Genes, in cluster order
ARO38310.1 (91 aa, + strand): transposase
cpmA (ARO38311.1; 364 aa, + strand): amidinotransferase
ARO38312.1 (54 aa, - strand): hypothetical protein
ARO38313.1 (44 aa, + strand): hypothetical protein
ARO38314.1 (72 aa, + strand): hypothetical protein
ARO38315.1 (52 aa, + strand): hypothetical protein
ARO38316.1 (120 aa, + strand): transposase
cpmB (ARO38317.1; 6439 aa, + strand): nonribosomal peptide synthetase. predicted role: biosynthetic; domain order Heterocyclization - AMP-binding - PCP - Condensation_DCL - AMP-binding - PCP - Condensation_LCL - AMP-binding - nMT - PCP - PKS_KS(Hybrid-KS) - PKS_AT - cMT - PKS_KR - PKS_DH2 - PCP - Thioesterase
ARO38318.1 (162 aa, + strand): transcriptional regulator MerR family
ARO38319.1 (277 aa, + strand): transposase. predicted role: other
ARO38320.1 (79 aa, + strand): transposase
ARO38321.1 (497 aa, + strand): MATE efflux family protein. predicted role: transport

Assembly line
Modules named Unk have no recorded position, so they may be out of order or listed twice.
Module Unk01 on cpmB (NRPS type1): adenylation selecting cysteine [Structure-based inference; Mass spectrometry; Sequence-based prediction]. inactive
Module Unk02 on cpmB (NRPS type1): adenylation selecting valine [Structure-based inference; Mass spectrometry; Sequence-based prediction]. inactive
Module Unk03 on cpmB (NRPS type1): adenylation selecting valine [Structure-based inference; Mass spectrometry; Sequence-based prediction]. inactive

References: PMID 28448144, doi:10.1021/acs.jnatprod.7b00019